Pathway: protein ubiquitination
Organism: Komagataella phaffii (strain GS115 / ATCC 20864) (Yeast) (Pichia pastoris)

Class: Protein modification

Member: Peroxisomal biogenesis factor 2, gene PEX2 (PAS_chr3_0043), UniProt C4R3D4, EC 2.3.2.36
  [E2 ubiquitin-conjugating enzyme]-S-ubiquitinyl-L-cysteine + [acceptor protein]-L-cysteine = [E2 ubiquitin-conjugating enzyme]-L-cysteine + [acceptor protein]-S-ubiquitinyl-L-cysteine. PMID:23344950
  Location: Peroxisome membrane; Multi-pass membrane protein
  Function: E3 ubiquitin-protein ligase component of the peroxisomal translocation complex (PubMed:12121419, PubMed:23344950). The two types of peroxisomal matrix targeting signals, PTS1 and PTS2, are first recognized in the cytosol by their receptors PEX5 and PEX7, respectively, which then carry the cargo to the peroxisomal membrane. The peroxisomal targeting signal (PTS) receptor-cargo complexes interact with peroxisomal membrane protein (PMP) components of the docking complex. They have then additional downstream interactions with the translocation complex, leading to the transport of fully folded and oligomerized cargo into the peroxisome matrix (PubMed:12121419). The peroxisomal translocation complex forms the retrotranslocation channel with each subunit contributing transmembrane segments that coassemble into an open channel that specifically allows the passage of PEX5 and PEX20 through the peroxisomal membrane (By similarity). Specifically catalyzes monoubiquitination of PEX5 and/or PEX20 at 'Cys-6' and 'Cys-8', respectively, a modification that acts as a signal for PEX5 or PEX20 export from peroxisomes to the cytosol, thereby promoting PEX5 and PEX20 recycling (PubMed:12121419, PubMed:23344950).
  Evidence for the pathway: experimental (PMID:23344950)
Member: Ubiquitin-conjugating enzyme E2 PEX4, gene PEX4 (PAS_chr4_0496), UniProt C4R826, EC 2.3.2.23
  S-ubiquitinyl-[E1 ubiquitin-activating enzyme]-L-cysteine + [E2 ubiquitin-conjugating enzyme]-L-cysteine = [E1 ubiquitin-activating enzyme]-L-cysteine + S-ubiquitinyl-[E2 ubiquitin-conjugating enzyme]-L-cysteine. PMID:23344950
  Location: Peroxisome membrane; Peripheral membrane protein; Cytoplasmic side
  Evidence for the pathway: experimental (PMID:23344950)
